Reaction: Pyruvate + dGTP <-> Phosphoenolpyruvate + dGDP (SABIO-RK)

Oryctolagus cuniculus: pyruvate kinase (EC 2.7.1.40), PKM (P11974). Source: Biosynthesis reaction mechanism and kinetics of deoxynucleoside triphosphates, dATP and dGTP (PMID 15643625).
  dGDP + Phosphoenolpyruvate => Pyruvate + dGTP; tissue muscle; cofactor Mg2+; rate law Random Bi Bi; pH 8, 30 °C; Ki(Pyruvate) 0.00359 M, Km(Phosphoenolpyruvate) 0.000112 M, Ki(Pyruvate) 0.00152 M, Km(dGDP) 8.65e-05 M, Km(Phosphoenolpyruvate) 0.00542 M, concentration(Phosphoenolpyruvate) 0.0002 to 0.01 M, Ki(dGTP) 0.00688 M, concentration(dGDP) 0.0002 to 0.01 M, Km(dGDP) 0.00703 M, Vmax 1.933e-10 mol s^-1 g^-1, Ki(Pyruvate) 0.00298 M, concentration(Mg2+) 0.01 M